C21-steroid hormone metabolism in Hypanus americanus (Southern stingray) (Dasyatis americana)

Class: Lipid metabolism

Member: Cholesterol side-chain cleavage enzyme, mitochondrial, gene CYP11A1, UniProt Q92045, EC 1.14.15.6
  6 reduced [adrenodoxin] + cholesterol + 3 O2 + 6 H(+) = 4-methylpentanal + pregnenolone + 6 oxidized [adrenodoxin] + 4 H2O [RHEA:35739]
  Cofactors: heme
  Location: Mitochondrion inner membrane; Peripheral membrane protein
  Function: Catalyzes the side-chain cleavage reaction of cholesterol to pregnenolone, the precursor of most steroid hormones.
